An enzyme

Reactions in KEGG
  Triacetate + Acetyl-CoA <=> Acetoacetate + Acetoacetyl-CoA (R13361)

This enzyme is 3,5-dioxohexanoate:acetyl-CoA acetone transferase.
EC 2.3.1.319
Also called: 3,5-dioxohexanoate cleavage enzyme

Orthologs
  3,5-dioxohexanoate:acetyl-CoA acetone transferase (K27838)
